pyrazolanthrone (part 4 of 5)
Homo sapiens, Comparative Toxicogenomics Database, MeSH C432165

- pyrazolanthrone inhibits the reaction [TNF protein results in increased activity of PLAU protein] (PMID 19874453)
- pyrazolanthrone inhibits the reaction [TNF protein results in increased expression of PLAU protein] (PMID 19874453)
- pyrazolanthrone promotes the reaction [Resveratrol results in decreased expression of PLAU protein] (PMID 23437203)
- pyrazolanthrone inhibits the reaction [Nicotine results in increased expression of PLAUR mRNA] (PMID 22261521)
- pyrazolanthrone inhibits the reaction [Chenodeoxycholic Acid results in decreased expression of PON1 mRNA] (PMID 16269825)
- pyrazolanthrone inhibits the reaction [GW 4064 results in decreased expression of PON1 mRNA] (PMID 16269825)
- pyrazolanthrone inhibits the reaction [TNF protein results in decreased expression of PPARA mRNA] (PMID 19883121)
- pyrazolanthrone inhibits the reaction [Indomethacin results in increased expression of PPARD protein] (PMID 17341418)
- pyrazolanthrone inhibits the reaction [Resveratrol results in increased expression of PRF1 protein] (PMID 20082299)
- pyrazolanthrone inhibits the reaction [Arsenic Trioxide results in increased expression of PTEN protein] (PMID 20534739)
- pyrazolanthrone inhibits the reaction [Aflatoxin B1 results in increased expression of PTGS2 protein] (PMID 27818125)
- pyrazolanthrone inhibits the reaction [Chlorpyrifos results in increased expression of PTGS2 protein] (PMID 23416140)
- pyrazolanthrone inhibits the reaction [Homocysteine results in increased expression of PTGS2 mRNA] (PMID 25888188)
- pyrazolanthrone inhibits the reaction [Lipopolysaccharides results in increased expression of PTGS2 protein] (PMID 21911040, 24967690)
- pyrazolanthrone inhibits the reaction [[Nitroprusside results in increased expression of PTGS2 protein] which results in increased chemical synthesis of Dinoprostone] (PMID 18507870)
- pyrazolanthrone inhibits the reaction [sodium arsenite results in increased expression of PTGS2 mRNA] (PMID 23376440)
- pyrazolanthrone inhibits the reaction [Tetradecanoylphorbol Acetate results in increased expression of PTGS2 protein] (PMID 20004183)
- pyrazolanthrone inhibits the reaction [VEGFA protein results in increased expression of PTGS2 mRNA] (PMID 18596194)
- pyrazolanthrone inhibits the reaction [VEGFA protein results in increased expression of PTGS2 protein] (PMID 18596194)
- pyrazolanthrone promotes the reaction [Sodium Fluoride results in increased expression of PTGS2 protein] (PMID 19376214)
- pyrazolanthrone promotes the reaction [U 0126 inhibits the reaction [2-aminodiphenyl results in increased expression of PTGS2 protein]] (PMID 22288910)
- pyrazolanthrone inhibits the reaction [Prodigiosin results in decreased expression of RAD51 mRNA] (PMID 22579953)
- pyrazolanthrone inhibits the reaction [Calcitriol results in increased expression of RB1 mRNA] (PMID 14729647)
- pyrazolanthrone inhibits the reaction [Calcitriol results in increased expression of RB1 protein] (PMID 14729647)
- pyrazolanthrone affects the reaction [sodium arsenite affects the expression of RELA protein] (PMID 29528074)
- pyrazolanthrone inhibits the reaction [Acids results in increased activity of RELA protein] (PMID 19074641)
- pyrazolanthrone inhibits the reaction [Arsenic Trioxide results in decreased activity of RELA protein] (PMID 20534739)
- pyrazolanthrone inhibits the reaction [arsenite results in increased phosphorylation of RELA protein] (PMID 36343453)
- pyrazolanthrone inhibits the reaction [Bee Venoms inhibits the reaction [Lipopolysaccharides results in increased localization of RELA protein]] (PMID 18507870)
- pyrazolanthrone inhibits the reaction [Bee Venoms inhibits the reaction [Nitroprusside results in increased localization of RELA protein]] (PMID 18507870)
- pyrazolanthrone inhibits the reaction [Homocysteine results in increased activity of RELA protein] (PMID 25888188)
- pyrazolanthrone inhibits the reaction [Melitten inhibits the reaction [Lipopolysaccharides results in increased localization of RELA protein]] (PMID 18507870)
- pyrazolanthrone inhibits the reaction [Melitten inhibits the reaction [Nitroprusside results in increased localization of RELA protein]] (PMID 18507870)
- pyrazolanthrone inhibits the reaction [Paraquat results in increased activity of RELA protein] (PMID 28474156)
- pyrazolanthrone inhibits the reaction [sodium arsenite affects the localization of RELA protein] (PMID 22706169)
- pyrazolanthrone inhibits the reaction [Sodium Fluoride affects the localization of RELA protein] (PMID 25540590)
- pyrazolanthrone inhibits the reaction [Tetradecanoylphorbol Acetate affects the localization of RELA protein] (PMID 30133131)
- pyrazolanthrone inhibits the reaction [arsenic trichloride results in increased expression of RIOX2 mRNA] (PMID 24434654)
- pyrazolanthrone inhibits the reaction [arsenic trichloride results in increased phosphorylation of RIOX2 protein] (PMID 24434654)
- pyrazolanthrone inhibits the reaction [Ketoglutaric Acids results in increased phosphorylation of RPS6KB1 protein] (PMID 31051157)
- pyrazolanthrone inhibits the reaction [Ethanol results in increased activity of RUNX2 protein] (PMID 32198086)
- pyrazolanthrone inhibits the reaction [Arsenic Trioxide results in increased phosphorylation of RXRA protein] (PMID 16184197)
- pyrazolanthrone inhibits the reaction [Catechin results in decreased expression of SERPINE1 mRNA] (PMID 17379280)
- pyrazolanthrone inhibits the reaction [Quercetin results in decreased expression of SERPINE1 mRNA] (PMID 17379280)
- pyrazolanthrone inhibits the reaction [Silicon Dioxide results in decreased expression of SFTPA1 protein] (PMID 35689653)
- pyrazolanthrone inhibits the reaction [Silicon Dioxide results in decreased expression of SFTPB protein] (PMID 35689653)
- pyrazolanthrone inhibits the reaction [diallyl trisulfide results in increased phosphorylation of SHC1 protein] (PMID 21616139, 22020565)
- pyrazolanthrone inhibits the reaction [Silicon Dioxide promotes the reaction [Cycloheximide results in decreased expression of SIRT1 protein]] (PMID 31082419)
- pyrazolanthrone inhibits the reaction [Silicon Dioxide results in decreased expression of SIRT1 protein] (PMID 31082419)
- pyrazolanthrone inhibits the reaction [Rotenone results in decreased activity of SLC18A2 protein] (PMID 25496994)
- pyrazolanthrone inhibits the reaction [[sodium arsenite results in increased abundance of Arsenic] which results in increased expression of SNAI1 mRNA] (PMID 33396024)
- pyrazolanthrone inhibits the reaction [thymoquinone results in decreased expression of SNAI1 protein] (PMID 27060453)
- pyrazolanthrone inhibits the reaction [[sodium arsenite results in increased abundance of Arsenic] which results in increased expression of SNAI2 mRNA] (PMID 33396024)
- pyrazolanthrone inhibits the reaction [[sodium arsenite results in increased abundance of Arsenic] which results in increased expression of SNAI2 protein] (PMID 33396024)
- pyrazolanthrone inhibits the reaction [Acetaminophen results in decreased activity of SOD1 protein] (PMID 33959992)
- pyrazolanthrone inhibits the reaction [sodium arsenite results in increased expression of SOX2 protein] (PMID 23219847)
- pyrazolanthrone promotes the reaction [Resveratrol results in increased expression of SOX9] (PMID 24841706)
- pyrazolanthrone inhibits the reaction [tricarbonyldichlororuthenium (II) dimer results in increased phosphorylation of SP1 protein] (PMID 26385185)
- pyrazolanthrone inhibits the reaction [Ketoglutaric Acids results in increased expression of SPP1 protein] (PMID 31051157)
- pyrazolanthrone affects the reaction [sodium arsenite affects the expression of SQSTM1 protein] (PMID 34861471)
- pyrazolanthrone inhibits the reaction [morusin results in decreased expression of SQSTM1 protein] (PMID 33035517)
- pyrazolanthrone inhibits the reaction [pachastrissamine analog results in increased expression of SQSTM1 protein] (PMID 35123989)
- pyrazolanthrone inhibits the reaction [Quercetin results in increased expression of SQSTM1 protein] (PMID 25881548)
- pyrazolanthrone inhibits the reaction [tetrachlorobenzoquinone results in increased expression of SQSTM1 protein] (PMID 27393035)
- pyrazolanthrone inhibits the reaction [Lipopolysaccharides results in increased expression of SREBF2 protein] (PMID 33677747)
- pyrazolanthrone inhibits the reaction [Quercetin results in increased metabolism of and affects the localization of SREBF2 protein] (PMID 22388943)
- pyrazolanthrone inhibits the reaction [sodium arsenite results in increased expression of SRRT protein] (PMID 23219847)
- pyrazolanthrone inhibits the reaction [Tretinoin results in increased expression of ST8SIA3 mRNA] (PMID 17069899)
- pyrazolanthrone inhibits the reaction [Aluminum Chloride results in increased activity of STAT1 protein] (PMID 36154299)
- pyrazolanthrone inhibits the reaction [Aluminum Chloride results in increased phosphorylation of STAT1 protein] (PMID 36154299)
- pyrazolanthrone inhibits the reaction [1,2,5,8-tetrahydroxy anthraquinone results in decreased phosphorylation of STAT3 protein] (PMID 33030807)
- pyrazolanthrone inhibits the reaction [1,4-naphthoquinone analog results in decreased phosphorylation of STAT3 protein] (PMID 30871965)
- pyrazolanthrone inhibits the reaction [arsenic trichloride results in increased phosphorylation of STAT3 protein] (PMID 22696236)
- pyrazolanthrone inhibits the reaction [bisphenol A results in increased phosphorylation of STAT3 protein] (PMID 24349194)
- pyrazolanthrone inhibits the reaction [Cadmium Chloride results in increased phosphorylation of and results in increased activity of STAT3 protein] (PMID 19429262)
- pyrazolanthrone inhibits the reaction [Gallic Acid results in increased expression of SULT1A1 protein] (PMID 16308312)
- pyrazolanthrone promotes the reaction [Paraquat results in increased expression of TARDBP protein modified form] (PMID 22879928)
- pyrazolanthrone inhibits the reaction [Colchicine results in decreased expression of TAT mRNA] (PMID 15744361)
- [pyrazolanthrone co-treated with SB 203580 co-treated with U 0126] inhibits the reaction [Isothiocyanates results in increased expression of TERT mRNA] (PMID 23382840)
- pyrazolanthrone inhibits the reaction [arsenite results in increased expression of and results in increased secretion of TGFA protein] (PMID 36343453)
- pyrazolanthrone inhibits the reaction [Asbestos, Serpentine results in increased secretion of TGFB1 protein] (PMID 25358858)
- pyrazolanthrone inhibits the reaction [thymoquinone results in increased expression of TIMP1 protein] (PMID 27060453)
- pyrazolanthrone inhibits the reaction [thymoquinone results in increased expression of TIMP2 protein] (PMID 27060453)
- pyrazolanthrone inhibits the reaction [Benzo(a)pyrene results in increased secretion of TNF protein] (PMID 21447443)
- pyrazolanthrone inhibits the reaction [beta Carotene promotes the reaction [Benzo(a)pyrene results in increased secretion of TNF protein]] (PMID 21447443)
- pyrazolanthrone inhibits the reaction [lead acetate results in increased expression of TNF mRNA] (PMID 15302094)
- pyrazolanthrone inhibits the reaction [[ochratoxin A co-treated with Citrinin] results in increased expression of TNF mRNA] (PMID 29673704)
- pyrazolanthrone inhibits the reaction [Paraquat results in increased expression of and results in increased secretion of TNF protein] (PMID 28474156)
- pyrazolanthrone inhibits the reaction [polyhexamethyleneguanidine results in increased expression of TNF mRNA] (PMID 30078834)
- pyrazolanthrone inhibits the reaction [Poly I-C results in increased secretion of TNF protein] (PMID 20932985)
- pyrazolanthrone inhibits the reaction [[Tetradecanoylphorbol Acetate co-treated with Calcimycin] results in increased expression of TNF mRNA] (PMID 23535185)
- pyrazolanthrone inhibits the reaction [TNF protein results in increased expression of VCAM1 protein] (PMID 16271621)
- pyrazolanthrone inhibits the reaction [[Arsenic Trioxide co-treated with Buthionine Sulfoximine] results in increased expression of TNFRSF10B protein] (PMID 17145888)
- pyrazolanthrone inhibits the reaction [licochalcone B results in increased expression of TNFRSF10B protein] (PMID 35948134)
- pyrazolanthrone inhibits the reaction [tanshinone results in increased expression of TNFRSF10B protein] (PMID 26203587)
- pyrazolanthrone inhibits the reaction [vernodalol results in increased expression of TNFRSF10B protein] (PMID 28467689)
- pyrazolanthrone inhibits the reaction [sodium arsenite results in increased expression of TNFSF10 mRNA] (PMID 17545621)
- pyrazolanthrone inhibits the reaction [2,5-diaziridinyl-3-(hydroxymethyl)-6-methyl-1,4-benzoquinone analog results in increased expression of TP53 protein] (PMID 26630137)
- pyrazolanthrone inhibits the reaction [2,5-diaziridinyl-3-(hydroxymethyl)-6-methyl-1,4-benzoquinone analog results in increased expression of TP53 protein modified form] (PMID 26630137)
- pyrazolanthrone inhibits the reaction [Arsenic Trioxide results in increased expression of TP53 protein] (PMID 31734849)
- pyrazolanthrone inhibits the reaction [Capsaicin results in increased expression of and results in increased phosphorylation of and results in increased activity of TP53 protein] (PMID 17292493)
- pyrazolanthrone inhibits the reaction [Cisplatin results in increased stability of TP53 protein] (PMID 32238696)
- pyrazolanthrone inhibits the reaction [Fingolimod Hydrochloride results in increased phosphorylation of TP53 protein] (PMID 25939952)
- pyrazolanthrone inhibits the reaction [Pyrogallol results in increased expression of TP53 protein] (PMID 20191265)
- pyrazolanthrone inhibits the reaction [sodium arsenite results in increased phosphorylation of TP53 protein] (PMID 22706169)
- pyrazolanthrone inhibits the reaction [tributyltin results in increased expression of TP53 protein] (PMID 36319700)
- pyrazolanthrone inhibits the reaction [2,4,5,2',4',5'-hexachlorobiphenyl results in decreased expression of TRHR protein] (PMID 22889935)
- pyrazolanthrone inhibits the reaction [thymoquinone results in decreased expression of TWIST1 protein] (PMID 27060453)
- pyrazolanthrone inhibits the reaction [chrysin results in increased expression of UGT1A1 mRNA] (PMID 17256720)
- pyrazolanthrone inhibits the reaction [Estradiol results in increased expression of VDR protein] (PMID 15930183)
- pyrazolanthrone inhibits the reaction [andrographolide results in decreased expression of VEGFA mRNA] (PMID 28651835)
- pyrazolanthrone inhibits the reaction [andrographolide results in decreased expression of VEGFA protein] (PMID 28651835)
- pyrazolanthrone inhibits the reaction [hydroxyethyl methacrylate results in decreased secretion of VEGFA protein] (PMID 19176594)
- pyrazolanthrone inhibits the reaction [sodium arsenite results in increased expression of VEGFA protein] (PMID 23968725)
- pyrazolanthrone inhibits the reaction [[sodium arsenite results in increased abundance of Arsenic] which results in increased expression of VIM mRNA] (PMID 33396024)
- pyrazolanthrone inhibits the reaction [[sodium arsenite results in increased abundance of Arsenic] which results in increased expression of VIM protein] (PMID 33396024)
- pyrazolanthrone inhibits the reaction [thymoquinone results in decreased expression of VIM protein] (PMID 27060453)
- pyrazolanthrone inhibits the reaction [trimethyltin chloride results in decreased expression of XIAP protein] (PMID 23423712)

Effects on cell and tissue processes:
- pyrazolanthrone inhibits the reaction [Sertraline results in increased activation of cysteine-type endopeptidase activity involved in apoptotic process], in Hep G2 Cells (PMID 24194395)
- pyrazolanthrone inhibits the reaction [bisphenol A results in decreased activation of protein kinase B activity], in Hepatocytes, Cell Line (PMID 29793316)
- pyrazolanthrone inhibits the reaction [Bortezomib results in increased apoptotic DNA fragmentation], in Pancreas, Cell Line, Tumor (PMID 16357177)
- pyrazolanthrone inhibits the reaction [withaferin A results in increased apoptotic DNA fragmentation], in MCF-7 Cells (PMID 24019090)
- MYC affects the reaction [pyrazolanthrone results in increased apoptotic process], in HL-60 Cells (PMID 15034932)
- pyrazolanthrone inhibits the reaction [Aminolevulinic Acid analog results in increased apoptotic process], in Mouth, Cell Line, Tumor (PMID 21138480)
- pyrazolanthrone inhibits the reaction [[Arsenic Trioxide co-treated with Buthionine Sulfoximine] results in increased apoptotic process], in U937 Cells (PMID 17145888)
- pyrazolanthrone inhibits the reaction [Arsenic Trioxide promotes the reaction [Ethacrynic Acid results in increased apoptotic process]], in HL-60 Cells (PMID 23082001)
- pyrazolanthrone inhibits the reaction [Arsenic Trioxide promotes the reaction [Sulindac results in increased apoptotic process]], in Lung, Cell Line, Tumor (PMID 18636201)
- pyrazolanthrone inhibits the reaction [Arsenic Trioxide results in increased apoptotic process], in THP-1 Cells (PMID 30472098)
- pyrazolanthrone inhibits the reaction [Bortezomib promotes the reaction [Sorafenib results in increased apoptotic process]], in Myeloid Progenitor Cells, Cell Line, Tumor (PMID 16985072)
- pyrazolanthrone inhibits the reaction [Bortezomib results in increased apoptotic process], in Blood, Tumor Cells, Cultured (PMID 12393500)
- pyrazolanthrone inhibits the reaction [Bortezomib results in increased apoptotic process], in Adipocytes, Cell Line, Tumor (PMID 25576094)
- pyrazolanthrone inhibits the reaction [butein results in increased apoptotic process], in Bone and Bones, Cell Line, Tumor (PMID 35130734)
- pyrazolanthrone inhibits the reaction [Capsaicin results in increased apoptotic process], in Pancreas, Cell Line, Tumor (PMID 19002586)
- pyrazolanthrone inhibits the reaction [CGC 11093 promotes the reaction [Bortezomib results in increased apoptotic process]], in Plasma Cells, Cell Line, Tumor (PMID 18559525)
- pyrazolanthrone inhibits the reaction [coronarin D results in increased apoptotic process], in Tongue, Cell Line, Tumor (PMID 30623577)
- pyrazolanthrone inhibits the reaction [cyanoginosin LR results in increased apoptotic process], in HEK293 Cells (PMID 17369605)
- pyrazolanthrone inhibits the reaction [Desipramine results in increased apoptotic process], in Prostate, Cell Line, Tumor (PMID 18606486)
- pyrazolanthrone inhibits the reaction [[Disulfiram co-treated with cupric chloride co-treated with Doxorubicin] results in increased apoptotic process], in HL-60 Cells (PMID 21911303)
- pyrazolanthrone inhibits the reaction [Docetaxel promotes the reaction [TNFSF10 results in increased apoptotic process]], in Prostate, Cell Line, Tumor (PMID 18404675)
- pyrazolanthrone inhibits the reaction [Docetaxel results in increased apoptotic process], in Mammary Glands, Human, Cell Line, Tumor (PMID 14724571)
- pyrazolanthrone inhibits the reaction [Docetaxel results in increased apoptotic process], in Skin, Cell Line, Tumor (PMID 17317842)
- pyrazolanthrone inhibits the reaction [Ellagic Acid results in increased apoptotic process], in Ovary, Cell Line, Tumor (PMID 26986492)
- [pyrazolanthrone inhibits the reaction [Ellagic Acid results in increased apoptotic process]] which results in increased necrotic cell death, in Ovary, Cell Line, Tumor (PMID 26986492)
- pyrazolanthrone inhibits the reaction [[Ethanol co-treated with FOXO3 protein] results in increased apoptotic process], in Liver, Cell Line, Tumor (PMID 26470730)
- pyrazolanthrone inhibits the reaction [Fingolimod Hydrochloride results in increased apoptotic process], in Brain, Cell Line, Tumor (PMID 25939952)
- pyrazolanthrone inhibits the reaction [[fludarabine co-treated with 2-(4-morpholinyl)-8-phenyl-4H-1-benzopyran-4-one] results in increased apoptotic process], in Jurkat Cells (PMID 15850772)
- pyrazolanthrone inhibits the reaction [Gefitinib results in increased apoptotic process], in Keratinocytes, Cell Line, Tumor (PMID 20846305)
- pyrazolanthrone inhibits the reaction [[Glucose deficiency co-treated with Tetradecanoylphorbol Acetate] results in increased apoptotic process], in Lung, Cell Line, Tumor (PMID 17309078)
- pyrazolanthrone inhibits the reaction [glycine-extended gastrin 17 inhibits the reaction [Celecoxib results in increased apoptotic process]], in HT29 Cells (PMID 16442704)
- pyrazolanthrone inhibits the reaction [lipopolysaccharide, E. coli O26-B6 results in increased apoptotic process], in Monocytes, Cell Line, Tumor (PMID 26470730)
- pyrazolanthrone inhibits the reaction [Lipopolysaccharides results in increased apoptotic process], in Endothelial Cells, Cell Line (PMID 33677747)
- pyrazolanthrone inhibits the reaction [nickel sulfate results in increased apoptotic process], in Human Umbilical Vein Endothelial Cells (PMID 35499276)
- pyrazolanthrone inhibits the reaction [Nimustine results in increased apoptotic process], in Brain, Cell Line, Tumor (PMID 26418950)
- pyrazolanthrone inhibits the reaction [Pilocarpine results in increased apoptotic process], in Skin, Fibroblasts (PMID 19927300)
- pyrazolanthrone inhibits the reaction [Plant Extracts results in increased apoptotic process], in Ovary, Cell Line, Tumor (PMID 26986492)
- [pyrazolanthrone inhibits the reaction [Plant Extracts results in increased apoptotic process]] which results in increased necrotic cell death, in Ovary, Cell Line, Tumor (PMID 26986492)
- pyrazolanthrone inhibits the reaction [Quercetin results in increased apoptotic process], in Ovary, Cell Line, Tumor (PMID 26986492)
- [pyrazolanthrone inhibits the reaction [Quercetin results in increased apoptotic process]] which results in increased necrotic cell death, in Ovary, Cell Line, Tumor (PMID 26986492)
- pyrazolanthrone inhibits the reaction [Rotenone results in increased apoptotic process], in Breast, Cell Line, Tumor (PMID 19777565)
- pyrazolanthrone inhibits the reaction [Simvastatin results in increased apoptotic process], in Mammary Glands, Human, Cell Line, Tumor (PMID 17125918)
- pyrazolanthrone inhibits the reaction [[Sirolimus co-treated with 7-hydroxystaurosporine] results in increased apoptotic process], in U937 Cells (PMID 15767555)
- pyrazolanthrone inhibits the reaction [[Sorafenib co-treated with Vitamin K 1] results in increased apoptotic process], in Pancreas, Cell Line, Tumor (PMID 20301194)
- pyrazolanthrone inhibits the reaction [Sorafenib promotes the reaction [Bortezomib results in increased apoptotic process]], in Myeloid Progenitor Cells, Cell Line, Tumor (PMID 16985072)
- pyrazolanthrone inhibits the reaction [sulforaphane results in increased apoptotic process], in Prostate, Cell Line, Tumor (PMID 16201852)
- pyrazolanthrone inhibits the reaction [Sulindac promotes the reaction [Arsenic Trioxide results in increased apoptotic process]], in Lung, Cell Line, Tumor (PMID 18636201)
- pyrazolanthrone inhibits the reaction [[Tamoxifen co-treated with TNFSF10 protein] results in increased apoptotic process], in Mammary Glands, Human, Cell Line, Tumor (PMID 17767197)
- pyrazolanthrone inhibits the reaction [Temozolomide results in increased apoptotic process], in Brain, Cell Line, Tumor (PMID 26418950)
- pyrazolanthrone inhibits the reaction [Ursodeoxycholic Acid promotes the reaction [Irinotecan results in increased apoptotic process]], in HT29 Cells (PMID 16432164)
- pyrazolanthrone promotes the reaction [Nocodazole results in increased apoptotic process], in Cell Line, Tumor (PMID 12221076)
- pyrazolanthrone promotes the reaction [pachastrissamine analog results in increased apoptotic process], in Stomach, Cell Line, Tumor (PMID 35123989)
- [pyrazolanthrone results in decreased activity of MAPK8 protein] inhibits the reaction [Mitomycin results in increased apoptotic process], in Tenon Capsule, Fibroblasts, Cells, Cultured (PMID 16186332)
- pyrazolanthrone results in increased apoptotic process, in HL-60 Cells (PMID 15034932)
- pyrazolanthrone inhibits the reaction [4-methoxy-2,2,6,6-tetramethylpiperidinyl-1-oxy results in decreased ATP biosynthetic process], in Hep G2 Cells (PMID 28993908)
- pyrazolanthrone inhibits the reaction [Leflunomide results in decreased ATP biosynthetic process], in Hep G2 Cells (PMID 28988120)
- pyrazolanthrone promotes the reaction [olaquindox results in increased autophagy], in Hep G2 Cells (PMID 25042557)
- pyrazolanthrone inhibits the reaction [Atorvastatin promotes the reaction [Celecoxib results in decreased cell cycle]], in HT29 Cells (PMID 18172863)
- pyrazolanthrone inhibits the reaction [Atorvastatin promotes the reaction [Celecoxib results in decreased cell cycle]], in HCT116 Cells (PMID 18172863)
- pyrazolanthrone inhibits the reaction [Celecoxib promotes the reaction [Atorvastatin results in decreased cell cycle]], in HT29 Cells (PMID 18172863)
- pyrazolanthrone inhibits the reaction [Celecoxib promotes the reaction [Atorvastatin results in decreased cell cycle]], in HCT116 Cells (PMID 18172863)
- pyrazolanthrone inhibits the reaction [Simvastatin results in decreased cell cycle], in Mammary Glands, Human, Cell Line, Tumor (PMID 17125918)
- pyrazolanthrone inhibits the reaction [sulforaphane results in decreased cell cycle], in Prostate, Cell Line, Tumor (PMID 16201852)
- pyrazolanthrone inhibits the reaction [8-bromo-7-methoxychrysin results in increased cell death], in Hep G2 Cells (PMID 20632440)
- pyrazolanthrone inhibits the reaction [Arsenic Trioxide results in increased cell death], in Epidermis, Cell Line, Tumor (PMID 16283431)
- pyrazolanthrone inhibits the reaction [arsenite promotes the reaction [epigallocatechin gallate results in increased cell death]], in Brain, Microvessels, Endothelial Cells, Cells, Cultured (PMID 26375285)
- pyrazolanthrone inhibits the reaction [epigallocatechin gallate promotes the reaction [arsenite results in increased cell death]], in Human Umbilical Vein Endothelial Cells (PMID 26375285)
- pyrazolanthrone inhibits the reaction [epigallocatechin gallate promotes the reaction [arsenite results in increased cell death]], in Brain, Microvessels, Endothelial Cells, Cells, Cultured (PMID 26375285)
- pyrazolanthrone inhibits the reaction [Leflunomide results in increased cell death], in Hep G2 Cells (PMID 28988120)
- pyrazolanthrone inhibits the reaction [Quercetin inhibits the reaction [Acetaminophen results in increased cell death]], in Liver, Cell Line (PMID 25881548)
- pyrazolanthrone inhibits the reaction [Quercetin inhibits the reaction [clivorine results in increased cell death]], in Liver, Cell Line (PMID 25881548)
- pyrazolanthrone promotes the reaction [nilotinib results in increased cell death], in Ovary, Cell Line, Tumor (PMID 26549707)
- pyrazolanthrone inhibits the reaction [4-methoxy-2,2,6,6-tetramethylpiperidinyl-1-oxy results in decreased cell growth], in Hep G2 Cells (PMID 28993908)
- pyrazolanthrone inhibits the reaction [thymoquinone results in decreased cell migration], in Colon, Cell Line, Tumor (PMID 27060453)
- pyrazolanthrone inhibits the reaction [Varenicline results in increased cell migration], in Human Umbilical Vein Endothelial Cells (PMID 28842382)
- pyrazolanthrone affects the reaction [[Copper co-treated with Disulfiram] results in decreased cell population proliferation], in Brain, Cell Line, Tumor (PMID 23033007)
- pyrazolanthrone inhibits the reaction [Bortezomib results in decreased cell population proliferation], in Pancreas, Cell Line, Tumor (PMID 16357177)
- pyrazolanthrone inhibits the reaction [chrysophanic acid results in decreased cell population proliferation], in Breast, Cell Line, Tumor (PMID 30300626)
- pyrazolanthrone inhibits the reaction [chrysophanic acid results in decreased cell population proliferation], in MCF-7 Cells (PMID 30300626)
- pyrazolanthrone inhibits the reaction [dihydromyricetin results in decreased cell population proliferation], in Lung, Cell Line, Tumor (PMID 27539140)
- pyrazolanthrone inhibits the reaction [divinyl sulfone analog results in decreased cell population proliferation], in Neuroglia, Cell Line, Tumor (PMID 24875536)
- pyrazolanthrone inhibits the reaction [Fingolimod Hydrochloride results in decreased cell population proliferation], in Brain, Cell Line, Tumor (PMID 25939952)
- pyrazolanthrone inhibits the reaction [glycine-extended gastrin 17 results in increased cell population proliferation], in HT29 Cells (PMID 16442704)
- pyrazolanthrone inhibits the reaction [IGF1 protein promotes the reaction [Estradiol results in increased cell population proliferation]], in MCF-7 Cells (PMID 17458902)
- pyrazolanthrone inhibits the reaction [illudin M analog results in decreased cell population proliferation], in HCT116 Cells (PMID 21848340)
- pyrazolanthrone inhibits the reaction [Morpholines analog results in decreased cell population proliferation], in Neuroglia, Cell Line, Tumor (PMID 24875536)
- pyrazolanthrone inhibits the reaction [O(2)-(2,4-dinitrophenyl) 1-((4-ethoxycarbonyl)piperazin-1-yl)diazen-1-ium-1,2-diolate results in decreased cell population proliferation], in Liver, Cell Line, Tumor (PMID 14566972)
- pyrazolanthrone inhibits the reaction [Oligopeptides analog results in decreased cell population proliferation], in Neuroglia, Cell Line, Tumor (PMID 24875536)
- pyrazolanthrone inhibits the reaction [Particulate Matter results in increased cell population proliferation], in Pulmonary Alveoli, Epithelial Cells, Cell Line, Tumor (PMID 16455839)
